igf2a (ZFIN:ZDB-GENE-991111-3)
GO-CAM causal activity model. Organism: Danio rerio.

Annotated activities:
- igf2a has insulin-like growth factor receptor binding [direct assay: PMID 19759899]
- igf2a acts causally upstream of or within notochord development [mutant phenotype: PMID 19443571]
- igf2a acts causally upstream of or within somitogenesis [mutant phenotype: PMID 19443571]
- igf2a acts causally upstream of or within sprouting angiogenesis [mutant phenotype: PMID 29951828]
Other statements:
- igf2a (located in extracellular region) [author statement without traceable support: PMID 15797461]